MNXR150198: reaction in the MetaNetX namespace

Reaction: glutaraldehyde (MNXM11699) + NPC (MNXM5857) + 2 [Oxidized NADPH---hemoprotein reductase] (MNXM729103) + 2 H2O (WATER) = irinotecan (MNXM4621) + 2 [Reduced NADPH---hemoprotein reductase] (MNXM728239) + 2 O2 (MNXM735438)
Not balanced or not checked.
Compounds:
- glutaraldehyde (MNXM11699; chebi:64276), C5H8O2, charge 0, SMILES O=CCCCC=O
- NPC (MNXM5857; chebi:80552), C28H30N4O6, charge 0, SMILES CCC1=C2CN3C(=O)C4=C(C=C3C2=NC2=CC=C(OC(=O)N3CCC(N)CC3)C=C21)[C@@](O)(CC)C(=O)OC4
- [Oxidized NADPH---hemoprotein reductase] (MNXM729103; keggC:C03161)
- H2O (WATER; mnx:WATER), H2O, charge 0, SMILES [H]O[H]
- irinotecan (MNXM4621; chebi:80630), C33H38N4O6, charge 0, SMILES CCC1=C2CN3C(=O)C4=C(C=C3C2=NC2=CC=C(OC(=O)N3CCC(N5CCCCC5)CC3)C=C21)[C@@](O)(CC)C(=O)OC4
- [Reduced NADPH---hemoprotein reductase] (MNXM728239; keggC:C03024)
- O2 (MNXM735438; chebi:15379), O2, charge 0, SMILES O=O
EC numbers: 1.14.14.-

The same reaction in each source database:
- KEGG R08257: Irinotecan + 2 [Reduced NADPH---hemoprotein reductase] + 2 Oxygen <=> NPC + Glutaral + 2 [Oxidized NADPH---hemoprotein reductase] + 2 H2O
